A lipid-related gene of Homo sapiens (LIPID MAPS Proteome Database).

EC Number: 1.2.1.5
Summary: This gene encodes an aldehyde dehydrogenase enzyme that uses retinal as a substrate. Mutations in this gene have been associated with microphthalmia, isolated 8, and expression changes have also been detected in tumor cells. Alternative splicing results in multiple transcript variants. [provided by RefSeq, Jun 2014]
Catalytic Activity: An aldehyde + NAD(P)(+) + H(2)O = a carboxylate + NAD(P)H.
Disease: Microphthalmia, isolated, 8 (MCOP8) [MIM
Function: Recognizes as substrates free retinal and cellular retinol-binding protein-bound retinal. Seems to be the key enzyme in the formation of an RA gradient along the dorso-ventral axis during the early eye development and also in the development of the olfactory system (By similarity).
Pathway: Cofactor metabolism; retinol metabolism.
Similarity: Belongs to the aldehyde dehydrogenase family.
Subcellular Location: Cytoplasm .
Tissue Specificity: Expressed at low levels in many tissues and at higher levels in salivary gland, stomach, and kidney.
KEGG pathways: Chemical carcinogenesis; Glycolysis / Gluconeogenesis
GO function: aldehyde dehydrogenase (NAD) activity (IEA); aldehyde dehydrogenase [NAD(P)+] activity (IDA); protein homodimerization activity (IDA); thyroid hormone binding (IEA); NAD+ binding (IEA)
GO process: embryonic eye morphogenesis (ISS); face development (IEA); inner ear morphogenesis (IEA); locomotory behavior (IEA); neuromuscular process controlling balance (IEA); nucleus accumbens development (IEA); olfactory pit development (IEA); optic cup morphogenesis involved in camera-type eye development (IEA); positive regulation of apoptotic process (IEA); retinal metabolic process (IDA); retinoic acid biosynthetic process (IEA); retinoic acid metabolic process (IDA); retinol metabolic process (IEA); righting reflex (IEA)
GO component: cytoplasm (IDA); extracellular vesicular exosome (IDA)
Domains: Aldehyde dehydrogenase N-terminal domain; Aldehyde dehydrogenase domain; Aldehyde dehydrogenase, C-terminal; Aldehyde dehydrogenase, cysteine active site; Aldehyde dehydrogenase, glutamic acid active site; Aldehyde/histidinol dehydrogenase

The entry described above is ALDH1A3, aldehyde dehydrogenase 1 family, member A3 (Homo sapiens).